PCBD2: innate immunity interactions
Curated in InnateDB. Organism: Homo sapiens.

- APP physically associates with PCBD2 (physical association). protein array, PMID 21832049